sulfinoalanine decarboxylase / aspartate 1-decarboxylase
KEGG ortholog K18966
Symbol: GADL1, CSAD
EC: 4.1.1.29, 4.1.1.11

Reactions catalysed
- L-Aspartate <=> beta-Alanine + CO2 (R00489)
- L-Cysteate <=> Taurine + CO2 (R01682)
- 3-Sulfino-L-alanine <=> Hypotaurine + CO2 (R02466)

Pathways
- beta-Alanine metabolism (map00410)
- Taurine and hypotaurine metabolism (map00430)
- Pantothenate and CoA biosynthesis (map00770)
- Metabolic pathways (map01100)
- Biosynthesis of secondary metabolites (map01110)

Functional classification
- Enzymes > 4. Lyases > 4.1  Carbon-carbon lyases > 4.1.1  Carboxy-lyases > 4.1.1.11  aspartate 1-decarboxylase
- Enzymes > 4. Lyases > 4.1  Carbon-carbon lyases > 4.1.1  Carboxy-lyases > 4.1.1.29  sulfinoalanine decarboxylase

Genes in model organisms
- Homo sapiens (human): GADL1, CSAD
- Mus musculus (house mouse): Csad, Gadl1
- Drosophila melanogaster (fruit fly): CG5618, b
- Rattus norvegicus (rat): Gadl1, Csad
- Danio rerio (zebrafish): csad

Cross-references
- GO: 0004782 0004068

References
- Liu P et al. Role of glutamate decarboxylase-like protein 1 (GADL1) in taurine biosynthesis. J Biol Chem 287:40898-906 (2012) doi:10.1074/jbc.M112.393728
- Winge I et al. Mammalian CSAD and GADL1 have distinct biochemical properties and patterns of brain expression. Neurochem Int 90:173-84 (2015) doi:10.1016/j.neuint.2015.08.013
